hes6 (ZFIN:ZDB-GENE-030828-5)
GO-CAM causal activity model. Organism: Danio rerio.

Annotated activities:
- hes6 acts causally upstream of or within somitogenesis [PMID 29624170]
- hes6 acts causally upstream of or within negative regulation of DNA-templated transcription [PMID 15905406]
- hes6 has protein heterodimerization activity [PMID 15905406]
Other statements:
- hes6 (part of transcription repressor complex) [PMID 15905406]